Map4k5 (mitogen-activated protein kinase kinase kinase kinase 5)
Mus musculus, PhosphoSitePlus kinase-substrate dataset

Notation: residue and position, then seven residues on each side, with modifiable residues in lower case

Substrates (1):
- Gsk3b (glycogen synthase kinase 3 beta): S9 SGRPRttsFAEsCKP (in vivo, human kinase)
